regulation of facial lymphatic endothelial cell migration by mafba, mafbb Drer
GO-CAM causal activity model. Organism: Danio rerio.

Activities:
1. activity of mafba [mutant phenotype: PMID 35732122]
   occurs in: facial lymphatic network [PMID 35732122]
   regulates step 3 (lymphatic endothelial cell migration) [genetic interaction, mutant phenotype: PMID 35732122]

2. activity of mafbb [mutant phenotype: PMID 35732122]
   occurs in: facial lymphatic network [PMID 35732122]
   regulates step 3 (lymphatic endothelial cell migration) [genetic interaction, mutant phenotype: PMID 35732122]

3. lymphatic endothelial cell migration
   occurs in: facial lymphatic network [PMID 35732122]

Gene products: mafba, mafbb